Methionine Metabolism in Escherichia coli ATCC 8739
Subsystem of iEC1349_Crooks, a genome-scale metabolic model of Escherichia coli ATCC 8739. It holds 14 reactions and 14 genes.
The model file names no subsystems; reactions are grouped by the subsystem or pathway that their identifiers have in BiGG, VMH, KEGG or MetaCyc, so a group may be only a fragment of its pathway.

1. S-adenosylhomocysteine nucleosidase, EC 3.2.2.9
   S-Adenosyl-L-homocysteine + H2O -> Adenine + S-Ribosyl-L-homocysteine  (cytosol)
   Genes: ECOLC_RS18805

2. S-ribosylhomocysteine cleavage enzyme, EC 4.4.1.21
   S-Ribosyl-L-homocysteine -> 4,5-dihydroxy-2,3-pentanedione + L-Homocysteine  (cytosol)
   Genes: ECOLC_RS05460

3. 4,5-dihydroxy-2,3-pentanedione cyclization (spontaneous)
   4,5-dihydroxy-2,3-pentanedione -> (2R,4S)-2-methyl-2,4-dihydroxydihydrofuran-3-one  (cytosol)
   Genes: none (spontaneous)

4. (2R,4S)-2-methyl-2,3,3,4-tetrahydroxytetrahydrofuran synthesis (spontaneous)
   H2O + (2R,4S)-2-methyl-2,4-dihydroxydihydrofuran-3-one -> (2R,4S)-2-methyl-2,3,3,4-tetrahydroxytetrahydrofuran  (cytosol)
   Genes: none (spontaneous)

5. 4,5-dihydroxy-2,3-pentanedione cyclization (spontaneous)
   4,5-dihydroxy-2,3-pentanedione -> H2O + 4-hydroxy-5-methyl-3(2H)-furanone  (cytosol)
   Genes: none (spontaneous)

6. Methionine synthase, EC 2.1.1.13
   5-Methyltetrahydrofolate + L-Homocysteine -> H+ + L-Methionine + 5,6,7,8-Tetrahydrofolate  (cytosol)
   Genes: ECOLC_RS21560 or ECOLC_RS22540

7. Methionine oxidation (spontaneous)
   Hydrogen peroxide + L-Methionine -> H2O + L-Methionine Sulfoxide  (cytosol)
   Genes: none (spontaneous)

8. L-methionine-S-oxide reductase, EC 1.8.4.14, 1.8.4.13
   L-Methionine Sulfoxide + Reduced thioredoxin -> H2O + L-Methionine + Oxidized thioredoxin  (cytosol)
   Genes: (ECOLC_RS20375 and ECOLC_RS05880) or (ECOLC_RS20375 and ECOLC_RS22790) or (ECOLC_RS00855 and ECOLC_RS05880) or (ECOLC_RS00855 and ECOLC_RS22790)

9. Methionine oxidation 2 (spontaneous)
   Hydrogen peroxide + L-Methionine -> H2O + L-methionine-R-sulfoxide  (cytosol)
   Genes: none (spontaneous)

10. L-methionine-R-sulfoxide reductase, EC 1.8.4.14
   L-methionine-R-sulfoxide + Reduced thioredoxin -> H2O + L-Methionine + Oxidized thioredoxin  (cytosol)
   Genes: (ECOLC_RS09970 and ECOLC_RS05880) or (ECOLC_RS09970 and ECOLC_RS22790)

11. Methionine adenosyltransferase, EC 2.5.1.6
   ATP + H2O + L-Methionine -> S-Adenosyl-L-methionine + Phosphate + Diphosphate  (cytosol)
   Genes: ECOLC_RS04105

12. Homoserine O-succinyltransferase, EC 2.3.1.46
   L-Homoserine + Succinyl-CoA -> Coenzyme A + O-Succinyl-L-homoserine  (cytosol)
   Genes: ECOLC_RS21590

13. O-succinylhomoserine lyase (L-cysteine), EC 2.5.1.48
   L-Cysteine + O-Succinyl-L-homoserine -> L-Cystathionine + H+ + Succinate  (cytosol)
   Genes: ECOLC_RS21960

14. Cystathionine b-lyase, EC 4.4.1.8
   L-Cystathionine + H2O -> L-Homocysteine + Ammonium + Pyruvate  (cytosol)
   Genes: ECOLC_RS10790 or ECOLC_RS03655